Organism: Plasmodium berghei (strain Anka)

Member: Adenosine deaminase, gene ADA, UniProt A0A509ALD0, EC 3.5.4.4, 3.5.4.31
  adenosine + H2O + H(+) = inosine + NH4(+) [RHEA:24408] PMID:19728741
  S-methyl-5'-thioadenosine + H2O + H(+) = S-methyl-5'-thioinosine + NH4(+) [RHEA:25025] PMID:19728741
  Cofactors: Zn(2+)
  Regulation: Inhibited by coformycin and methylthiocoformycin (MT-coformycin).
  Evidence for the pathway: curator inference (PMID:19728741)

Pathway: purine nucleoside salvage (purine metabolism) in Plasmodium berghei (strain Anka).
